Keratin 14 signaling pathway
Keratin as a Potential Prognostic Biomarker for Breast Cancer Progression: An Evidence-Synthesizing Narrative Review. Astrid Feinisa Khairani, et al. Breast Cancer (Dove Med Press). 2026;18(NA). PMC13012150, F7

Keratin 14 signaling pathway. The blue elements represent invasion processes and red indicates immune evasion

Possible Homo sapiens genes, matched automatically to the figure's text: STAT3, RHO, RAC1, CDC42
